BioModels BIOMD0000000013: Poolman2004_CalvinCycle

Organism: Nicotiana tabacum
Publication: PMID 15073223
Annotated as: GO:0019253

This a model from the article:
Applications of metabolic modelling to plant metabolism.
Poolman MG ,Assmus HE, Fell DA J. Exp. Bot.[2004 May; Volume: 55 (Issue: 400 )]: 1177-86 15073223,
Abstract:
In this paper some of the general concepts underpinning the computer modelling of metabolic systems are introduced. The difference between kinetic and structural modelling is emphasized, and the more important techniques from both, along with the physiological implications, are described. These approaches are then illustrated by descriptions of other work, in which they have been applied to models of the Calvin cycle, sucrose metabolism in sugar cane, and starch metabolism in potatoes.
This model describes the non oxidative Calvin cycle as depicted in Poolman et al; J Exp Bot (2004) 55:1177-1186, fig 2. Reaction E20: E4P + F6P ↔ S7P + GAP, is depicted in the figure, but not included in the model. The light reaction: ADP + P i → ATP, is included in the model, but only mentioned in the figure caption. The parameters and initial concentrations are the same as in Poolman, 1999, Computer Modelling Applied to the Calvin Cycle, PhD Thesis, Oxford Brookes University, Appendix A (available at at http://mudshark.brookes.ac.uk/index.php/Publications/Theses/Mark)
Based on a description by Pettersson 1988, Eur. J. Biochem. 175, 661-672
Differences are:
1 - Reactions assumed by Pettersson to be in equilibrium have fast mass action kinetics.
2 - Introduction of the parameter PGAxpMult to modulate PGA export through TPT.
3 - Introduction of Starch phosphorylase reaction.
This file may be freely copied or translated into other formats provided:
1 - This notice is reproduced in its entirety
2 - Published material making use of (information gained from) this model cites at least:
(a) Poolman, 1999, Computer Modelling Applied to the Calvin Cycle, PhD Thesis, Oxford Brookes University
(b) Poolman, Fell, and Thomas. 2000, Modelling Photosynthesis and its control, J. Exp. Bot. 51, 319-328
or
(c) Poolman et al. 2001, Computer modelling and experimental evidence for two steady states in the photosynthetic Calvin cycle. Eur. J. Biochem. 268, 2810-2816
Further related information may be found at http://mudshark.brookes.ac.uk.

Compartments: chloroplast (size 1) GO:0009570; cytosol (size 1) GO:0005829

Species
- x_CO2 [chloroplast]: initial 1; fixed; CHEBI:16526; KEGG C00011
- RuBP_ch [chloroplast]: initial 0.33644; KEGG C01182
- PGA_ch [chloroplast]: initial 3.35479; KEGG C00197
- ATP_ch [chloroplast]: initial 0.49806; CHEBI:15422; KEGG C00002
- BPGA_ch [chloroplast]: initial 0.14825; KEGG C00236
- x_NADPH_ch [chloroplast]: initial 0.21; fixed; CHEBI:16474; KEGG C00005
- GAP_ch [chloroplast]: initial 0.01334; CHEBI:17138; KEGG C00118
- Pi_ch [chloroplast]: initial 1.5662; CHEBI:18367; KEGG C00009
- DHAP_ch [chloroplast]: initial 0.29345; CHEBI:16108; KEGG C00111
- FBP_ch [chloroplast]: initial 0.02776; CHEBI:28013; KEGG C05378
- F6P_ch [chloroplast]: initial 1.36481; CHEBI:57634
- E4P_ch [chloroplast]: initial 0.41021; CHEBI:48153; KEGG C00279
- X5P_ch [chloroplast]: initial 0.00363; CHEBI:16332; KEGG C00231
- SBP_ch [chloroplast]: initial 1.56486; CHEBI:17969; KEGG C00447
- S7P_ch [chloroplast]: initial 0.00541; CHEBI:15721; KEGG C05382
- R5P_ch [chloroplast]: initial 0.00599; CHEBI:17797; KEGG C00117
- Ru5P_ch [chloroplast]: initial 0.00235; CHEBI:17363; KEGG C00199
- x_Pi_cyt [cytosol]: initial 0.5; fixed; CHEBI:18367; KEGG C00009
- x_GAP_cyt [cytosol]: initial 1; fixed; CHEBI:17138; KEGG C00661
- G6P_ch [chloroplast]: initial 3.1396; CHEBI:14314; KEGG C00668
- x_NADP_ch [chloroplast]: initial 0.29; fixed; CHEBI:18009; KEGG C00006
- x_PGA_cyt [cytosol]: initial 1; fixed; KEGG C00197
- ADP_ch [chloroplast]: initial 0.00149; CHEBI:16761; KEGG C00008
- x_DHAP_cyt [cytosol]: initial 1; fixed; CHEBI:16108; KEGG C00111
- x_Proton_ch [chloroplast]: initial 2.512e-05; fixed; CHEBI:24636
- G1P_ch [chloroplast]: initial 0.18206; CHEBI:58601; KEGG C00103
- x_Starch_ch [chloroplast]: initial 1; fixed; KEGG C00369

Reactions
1. E1: RuBP_ch [chloroplast] + x_CO2 [chloroplast] => 2 PGA_ch [chloroplast]
   modifiers: FBP_ch [chloroplast] (lowers the rate), SBP_ch [chloroplast] (lowers the rate), Pi_ch [chloroplast] (lowers the rate), x_NADPH_ch [chloroplast] (lowers the rate)
   rate = Light_on * Rbco_vm * RuBP_ch * chloroplast / (RuBP_ch + Rbco_km * (1 + PGA_ch / Rbco_KiPGA + FBP_ch / Rbco_KiFBP + SBP_ch / Rbco_KiSBP + Pi_ch / Rbco_KiPi + x_NADPH_ch / Rbco_KiNADPH))
   with Rbco_vm = 340, Rbco_km = 0.02, Rbco_KiPGA = 0.84, Rbco_KiFBP = 0.04, Rbco_KiSBP = 0.075, Rbco_KiPi = 0.9, Rbco_KiNADPH = 0.07
   EC 4.1.1.39, KEGG R00024
2. E2: PGA_ch [chloroplast] + ATP_ch [chloroplast] => BPGA_ch [chloroplast] + ADP_ch [chloroplast]
   rate = Light_on * PGK_v * chloroplast * (PGA_ch * ATP_ch - BPGA_ch * ADP_ch / q2)
   with PGK_v = 5e+08, q2 = 0.00031
   EC 2.7.2.3, KEGG R01512, Reactome REACT_1186
3. E3: x_NADPH_ch [chloroplast] + BPGA_ch [chloroplast] + x_Proton_ch [chloroplast] => x_NADP_ch [chloroplast] + GAP_ch [chloroplast] + Pi_ch [chloroplast]
   rate = Light_on * G3Pdh_v * chloroplast * (BPGA_ch * x_NADPH_ch * x_Proton_ch - x_NADP_ch * GAP_ch * Pi_ch / q3)
   with G3Pdh_v = 5e+08, q3 = 1.6e+07
   EC 1.2.1.13, KEGG R01063
4. E4: GAP_ch [chloroplast] <=> DHAP_ch [chloroplast]
   rate = chloroplast * TPI_v * (GAP_ch - DHAP_ch / q4)
   with TPI_v = 5e+08, q4 = 22
   EC 5.3.1.1, KEGG R01015, Reactome REACT_775
5. E5: GAP_ch [chloroplast] + DHAP_ch [chloroplast] <=> FBP_ch [chloroplast]
   rate = F_Aldo_v * chloroplast * (DHAP_ch * GAP_ch - FBP_ch / q5)
   with F_Aldo_v = 5e+08, q5 = 7.1
   EC 4.1.2.13, KEGG R01070, Reactome REACT_1602
6. E6: FBP_ch [chloroplast] => F6P_ch [chloroplast] + Pi_ch [chloroplast]
   rate = Light_on * FBPase_ch_vm * FBP_ch * chloroplast / (FBP_ch + FBPase_ch_km * (1 + F6P_ch / FBPase_ch_KiF6P + Pi_ch / FBPase_ch_KiPi))
   with FBPase_ch_vm = 200, FBPase_ch_km = 0.03, FBPase_ch_KiF6P = 0.7, FBPase_ch_KiPi = 12
   EC 3.1.3.11, KEGG R04780
7. E7: GAP_ch [chloroplast] + F6P_ch [chloroplast] <=> X5P_ch [chloroplast] + E4P_ch [chloroplast]
   rate = chloroplast * F_TKL_v * (F6P_ch * GAP_ch - E4P_ch * X5P_ch / q7)
   with F_TKL_v = 5e+08, q7 = 0.084
   EC 2.2.1.1, KEGG R01830, Reactome REACT_1811
8. E8: DHAP_ch [chloroplast] + E4P_ch [chloroplast] <=> SBP_ch [chloroplast]
   rate = chloroplast * E_Aldo_v * (E4P_ch * DHAP_ch - SBP_ch / q8)
   with E_Aldo_v = 5e+08, q8 = 13
   EC 4.1.2.13, KEGG R01829
9. E9: SBP_ch [chloroplast] => Pi_ch [chloroplast] + S7P_ch [chloroplast]
   rate = Light_on * SBPase_ch_vm * SBP_ch * chloroplast / (SBP_ch + SBPase_ch_km * (1 + Pi_ch / SBPase_ch_KiPi))
   with SBPase_ch_vm = 40, SBPase_ch_km = 0.013, SBPase_ch_KiPi = 12
   EC 3.1.3.37, KEGG R01845
10. E10: S7P_ch [chloroplast] + GAP_ch [chloroplast] <=> R5P_ch [chloroplast] + X5P_ch [chloroplast]
   rate = chloroplast * G_TKL_v * (GAP_ch * S7P_ch - X5P_ch * R5P_ch / q10)
   with G_TKL_v = 5e+08, q10 = 0.85
   EC 2.2.1.1, KEGG R01641, Reactome REACT_1629
11. E11: R5P_ch [chloroplast] <=> Ru5P_ch [chloroplast]
   rate = R5Piso_v * chloroplast * (R5P_ch - Ru5P_ch / q11)
   with R5Piso_v = 5e+08, q11 = 0.4
   EC 5.3.1.6, KEGG R01056, Reactome REACT_2033
12. E12: X5P_ch [chloroplast] <=> Ru5P_ch [chloroplast]
   rate = chloroplast * X5Pepi_v * (X5P_ch - Ru5P_ch / q12)
   with X5Pepi_v = 5e+08, q12 = 0.67
   EC 5.1.3.1, KEGG R01429, Reactome REACT_1522
13. E13: Ru5P_ch [chloroplast] + ATP_ch [chloroplast] => RuBP_ch [chloroplast] + ADP_ch [chloroplast]
   modifiers: PGA_ch [chloroplast] (lowers the rate), Pi_ch [chloroplast] (lowers the rate)
   rate = Light_on * Ru5Pk_ch_vm * Ru5P_ch * chloroplast * ATP_ch / ((Ru5P_ch + Ru5Pk_ch_km1 * (1 + PGA_ch / Ru5Pk_ch_KiPGA + RuBP_ch / Ru5Pk_ch_KiRuBP + Pi_ch / Ru5Pk_ch_KiPi)) * (ATP_ch * (1 + ADP_ch / Ru5Pk_ch_KiADP1) + Ru5Pk_ch_km2 * (1 + ADP_ch / Ru5Pk_ch_KiADP2)))
   with Ru5Pk_ch_vm = 10000, Ru5Pk_ch_km1 = 0.05, Ru5Pk_ch_KiPGA = 2, Ru5Pk_ch_KiRuBP = 0.7, Ru5Pk_ch_KiPi = 4, Ru5Pk_ch_KiADP1 = 2.5, Ru5Pk_ch_km2 = 0.05, Ru5Pk_ch_KiADP2 = 0.4
   EC 2.7.1.19, KEGG R01423
14. E14: F6P_ch [chloroplast] <=> G6P_ch [chloroplast]
   rate = PGI_v * chloroplast * (F6P_ch - G6P_ch / q14)
   with PGI_v = 5e+08, q14 = 2.3
   EC 5.3.1.9, KEGG R00771, Reactome REACT_1164
15. E15: G6P_ch [chloroplast] <=> G1P_ch [chloroplast]
   rate = PGM_v * chloroplast * (G6P_ch - G1P_ch / q15)
   with PGM_v = 5e+08, q15 = 0.058
   KEGG R00959, EC 5.4.2.2
16. light_reaction: Pi_ch [chloroplast] + ADP_ch [chloroplast] => ATP_ch [chloroplast]
   rate = Light_on * LR_vm * ADP_ch * Pi_ch * chloroplast / ((ADP_ch + LR_kmADP) * (Pi_ch + LR_kmPi))
   with LR_vm = 3500, LR_kmADP = 0.014, LR_kmPi = 0.3
   GO:0006176
17. E16: ATP_ch [chloroplast] + G1P_ch [chloroplast] => x_Starch_ch [chloroplast] + ADP_ch [chloroplast] + 2 Pi_ch [chloroplast]
   modifiers: PGA_ch [chloroplast] (raises the rate), F6P_ch [chloroplast] (lowers the rate), FBP_ch [chloroplast] (lowers the rate)
   rate = StSyn_vm * G1P_ch * ATP_ch * chloroplast / ((G1P_ch + stsyn_ch_km1) * (1 + ADP_ch / stsyn_ch_Ki) * (ATP_ch + stsyn_ch_km2) + stsyn_ch_km2 * Pi_ch / (stsyn_ch_ka1 * PGA_ch) + stsyn_ch_ka2 * F6P_ch + stsyn_ch_ka3 * FBP_ch)
   with StSyn_vm = 40, stsyn_ch_km1 = 0.08, stsyn_ch_Ki = 10, stsyn_ch_km2 = 0.08, stsyn_ch_ka1 = 0.1, stsyn_ch_ka2 = 0.02, stsyn_ch_ka3 = 0.02
   KEGG R02111, EC 2.4.1.1
18. E17: x_Starch_ch [chloroplast] + Pi_ch [chloroplast] => G1P_ch [chloroplast]
   rate = StPase_Vm * Pi_ch * chloroplast / (Pi_ch + StPase_km * (1 + G1P_ch / StPase_kiG1P))
   with StPase_Vm = 40, StPase_km = 0.1, StPase_kiG1P = 0.05
   KEGG R02111, EC 2.4.1.1
19. E18_DHAP: x_Pi_cyt [cytosol] + DHAP_ch [chloroplast] => x_DHAP_cyt [cytosol] + Pi_ch [chloroplast]
   modifiers: PGA_ch [chloroplast] (lowers the rate), GAP_ch [chloroplast] (lowers the rate)
   rate = TP_Piap_vm * DHAP_ch * chloroplast / (TP_Piap_kDHAP_ch * (1 + (1 + TP_Piap_kPi_cyt / x_Pi_cyt) * (Pi_ch / TP_Piap_kPi_ch + PGA_ch / TP_Piap_kPGA_ch + DHAP_ch / TP_Piap_kDHAP_ch + GAP_ch / TP_Piap_kGAP_ch)))
   with TP_Piap_vm = 250, TP_Piap_kDHAP_ch = 0.077, TP_Piap_kPi_cyt = 0.74, TP_Piap_kPi_ch = 0.63, TP_Piap_kPGA_ch = 0.25, TP_Piap_kGAP_ch = 0.075
   GO:0051407
20. E18_PGA: x_Pi_cyt [cytosol] + PGA_ch [chloroplast] => x_PGA_cyt [cytosol] + Pi_ch [chloroplast]
   modifiers: DHAP_ch [chloroplast] (lowers the rate), GAP_ch [chloroplast] (lowers the rate)
   rate = PGA_xpMult * TP_Piap_vm * PGA_ch * chloroplast / (TP_Piap_kPGA_ch * (1 + (1 + TP_Piap_kPi_cyt / x_Pi_cyt) * (Pi_ch / TP_Piap_kPi_ch + PGA_ch / TP_Piap_kPGA_ch + DHAP_ch / TP_Piap_kDHAP_ch + GAP_ch / TP_Piap_kGAP_ch)))
   with PGA_xpMult = 0.75, TP_Piap_vm = 250, TP_Piap_kPGA_ch = 0.25, TP_Piap_kPi_cyt = 0.74, TP_Piap_kPi_ch = 0.63, TP_Piap_kDHAP_ch = 0.077, TP_Piap_kGAP_ch = 0.075
   GO:0051408
21. E18_GAP: x_Pi_cyt [cytosol] + GAP_ch [chloroplast] => x_GAP_cyt [cytosol] + Pi_ch [chloroplast]
   modifiers: PGA_ch [chloroplast] (lowers the rate), DHAP_ch [chloroplast] (lowers the rate)
   rate = TP_Piap_vm * GAP_ch * chloroplast / (TP_Piap_kGAP_ch * (1 + (1 + TP_Piap_kPi_cyt / x_Pi_cyt) * (Pi_ch / TP_Piap_kPi_ch + PGA_ch / TP_Piap_kPGA_ch + DHAP_ch / TP_Piap_kDHAP_ch + GAP_ch / TP_Piap_kGAP_ch)))
   with TP_Piap_vm = 250, TP_Piap_kGAP_ch = 0.075, TP_Piap_kPi_cyt = 0.74, TP_Piap_kPi_ch = 0.63, TP_Piap_kPGA_ch = 0.25, TP_Piap_kDHAP_ch = 0.077
   GO:0051408

Parameters
Light_on = 1